Reaction: Nucleotide (MNXM735416) + phosphate (MNXM9) = NDP (MNXM735702) + H2O (WATER)
Not balanced or not checked.

The same reaction in each source database:
- KEGG: NDP + H2O <=> Nucleotide + Orthophosphate

Names: nucleoside-diphosphate phosphohydrolase; nucleoside diphosphate phosphatase
EC numbers: 3.6.1.6 (nucleoside diphosphate phosphatase)
Source identifiers: KEGG R00329
MetaNetX MNXR146890
